Organism: Homo sapiens
Source: CollecTRI2
Regulator class: DNA-binding transcription factor
Content: signed links from curated resources and from text mining of abstracts (ExTRI2); counts in brackets are statements of an increase or a decrease

Activated targets (2):
- BCL2 (BCL2 apoptosis regulator): ExTRI2; PMID 34107118
- MCL1 (MCL1 apoptosis regulator, BCL2 family member): ExTRI2 (4 up, 0 down); PMID 34107118

Regulator: CHAMP1 (chromosome alignment maintaining phosphoprotein 1)
